MNXR153884: Formation of 2-Methyl-3-Hydroxy-Butyrate

Reaction: (2S,3S)-3-hydroxy-2-methylbutanoyl-CoA + H2O = 3-hydroxy-2-methylbutanoic acid + CoA
Mass and charge balanced.

The same reaction in each source database:
- BiGG 2M3HBUc (Formation of 2-Methyl-3-Hydroxy-Butyrate): Coenzyme A + H+ + 2-Methyl-3-Hydroxy-Butyrate = H2O H2O + (S)-3-Hydroxy-2-methylbutyryl-CoA
- VMH 2M3HBUc: Water + (2S,3S)-3-hydroxy-2-methylbutanoyl-CoA(4-) => h + Coenzyme A + 2-Methyl-3-Hydroxy-Butyrate
